L-leucine biosynthesis in Escherichia coli O45:K1 (strain S88 / ExPEC)

Class: Amino-acid biosynthesis

Sub-pathway: L-leucine from 3-methyl-2-oxobutanoate
Step 1 of 4: 2-isopropylmalate synthase, gene leuA (ECS88_0079), UniProt B7MAJ9, EC 2.3.3.13
  3-methyl-2-oxobutanoate + acetyl-CoA + H2O = (2S)-2-isopropylmalate + CoA + H(+) [RHEA:21524]
  Cofactors: Mn(2+)
  Location: Cytoplasm
  Function: Catalyzes the condensation of the acetyl group of acetyl-CoA with 3-methyl-2-oxobutanoate (2-ketoisovalerate) to form 3-carboxy-3-hydroxy-4-methylpentanoate (2-isopropylmalate).
  Evidence for the pathway: by sequence model
Step 2 of 4: 3-isopropylmalate dehydratase large subunit, gene leuC (ECS88_0077), UniProt B7MAJ7, EC 4.2.1.33
  (2R,3S)-3-isopropylmalate = (2S)-2-isopropylmalate [RHEA:32287]
  Cofactors: [4Fe-4S] cluster
  Function: Catalyzes the isomerization between 2-isopropylmalate and 3-isopropylmalate, via the formation of 2-isopropylmaleate.
  Evidence for the pathway: by sequence model
Step 2 of 4: 3-isopropylmalate dehydratase small subunit, gene leuD (ECS88_0076), UniProt B7MAJ6, EC 4.2.1.33
  (2R,3S)-3-isopropylmalate = (2S)-2-isopropylmalate [RHEA:32287]
  Function: Catalyzes the isomerization between 2-isopropylmalate and 3-isopropylmalate, via the formation of 2-isopropylmaleate.
  Evidence for the pathway: by sequence model
